L-tryptophan biosynthesis in Aeromonas salmonicida (strain A449)

Class: Amino-acid biosynthesis

Sub-pathway: L-tryptophan from chorismate
Step 2 of 5: Anthranilate phosphoribosyltransferase, gene trpD (ASA_1405), UniProt A4SKT3, EC 2.4.2.18
  N-(5-phospho-beta-D-ribosyl)anthranilate + diphosphate = 5-phospho-alpha-D-ribose 1-diphosphate + anthranilate [RHEA:11768]
  Cofactors: Mg(2+)
  Function: Catalyzes the transfer of the phosphoribosyl group of 5-phosphorylribose-1-pyrophosphate (PRPP) to anthranilate to yield N-(5'-phosphoribosyl)-anthranilate (PRA).
  Evidence for the pathway: by sequence model
Step 5 of 5: Tryptophan synthase alpha chain, gene trpA (ASA_1402), UniProt A4SKT0, EC 4.2.1.20
  (1S,2R)-1-C-(indol-3-yl)glycerol 3-phosphate + L-serine = D-glyceraldehyde 3-phosphate + L-tryptophan + H2O [RHEA:10532]
  Evidence for the pathway: by sequence model
Step 5 of 5: Tryptophan synthase beta chain, gene trpB (ASA_1403), UniProt A4SKT1, EC 4.2.1.20
  (1S,2R)-1-C-(indol-3-yl)glycerol 3-phosphate + L-serine = D-glyceraldehyde 3-phosphate + L-tryptophan + H2O [RHEA:10532]
  Cofactors: pyridoxal 5'-phosphate
  Function: The beta subunit is responsible for the synthesis of L-tryptophan from indole and L-serine.
  Evidence for the pathway: by sequence model
